ModelSEED model template for archaea, version 6. Each reaction is followed by the functional roles that bring it into a model.

3 H2O + GTP => PPi + Formate + 3 H+ + 2,5-Diamino-6-(5'-phosphoribosylamino)-4-pyrimidineone (rxn00300; conditional)
  requires: GTP cyclohydrolase II (EC 3.5.4.25)
H2O + H+ + 2,5-Diamino-6-(5'-phosphoribosylamino)-4-pyrimidineone => NH3 + 5-Amino-6--5-phosphoribosylaminouracil (rxn02475; conditional)
  requires: Diaminohydroxyphosphoribosylaminopyrimidine deaminase (EC 3.5.4.26)
NADP + 5-Amino-6--5-phosphoribitylaminouracil <=> NADPH + H+ + 5-Amino-6--5-phosphoribosylaminouracil (rxn02474; conditional)
  requires: 5-amino-6-(5-phosphoribosylamino)uracil reductase (EC 1.1.1.193) OR 5-amino-6-(5-phosphoribosylamino)uracil reductase (EC 1.1.1.193), divergent
O2 + 2 Quinol => 2 H2O + 2 Chinone (rxn01699; conditional)
NADH + FMN + 2 H+ => NAD + FMNH2 (rxn03974; conditional)
  requires: FMN reductase (EC 1.5.1.29) OR FMN reductase [NAD(P)H] (EC 1.5.1.39)
ATP + FMN => PPi + FAD (rxn00122; conditional)
  requires: FMN adenylyltransferase (EC 2.7.7.2) OR FMN adenylyltransferase, type 3 archaeal (EC 2.7.7.2)
H2O + FAD <=> AMP + FMN + 2 H+ (rxn00121; conditional)
  requires: FAD pyrophosphatase (EC 3.6.1.18) OR FAD diphosphatase (EC 3.6.1.18)
H2O + FMN => Phosphate + Riboflavin (rxn00391; conditional)
ATP + Riboflavin <=> ADP + FMN + H+ (rxn00392; conditional)
  requires: Riboflavin kinase (EC 2.7.1.26)
NADPH + FMN + 2 H+ => NADP + FMNH2 (rxn03975; conditional)
  requires: FMN reductase (NADPH) (EC 1.5.1.38)
CTP + Riboflavin => FMN + H+ + CDP (rxn14039; conditional)
  requires: CTP-dependent archaeal riboflavin kinase (EC 2.7.1.161)
H2O + 5-Amino-6--5-phosphoribitylaminouracil => Phosphate + 4--1-D-Ribitylamino-5-aminouracil (rxn05039; conditional)
  requires: Uncharacterized putative hydrolase YigB AND 5-Amino-6-(5'-phosphoribitylamino)uracil phosphatase AND Protein ybjI AND Phosphatase YcsE AND 5-amino-6-(5-phospho-D-ribitylamino)uracil phosphatase YbjI
4--1-D-Ribitylamino-5-aminouracil + 3-4-dihydroxy-2-butanone4-phosphate => 2 H2O + Phosphate + H+ + 6-7-Dimethyl-8--1-D-ribityllumazine (rxn03080; conditional)
  requires: 6,7-dimethyl-8-ribityllumazine synthase (EC 2.5.1.78)
H+ + 2 6-7-Dimethyl-8--1-D-ribityllumazine => Riboflavin + 4--1-D-Ribitylamino-5-aminouracil (rxn00048; conditional)
  requires: Riboflavin synthase eubacterial/eukaryotic (EC 2.5.1.9) OR Riboflavin synthase archaeal (EC 2.5.1.9)
H2O + H+ + Riboflavin <=> Ribitol + Lumichrome (rxn01271; conditional)
D-Ribulose5-phosphate => Formate + H+ + 3-4-dihydroxy-2-butanone4-phosphate (rxn05040; conditional)
  requires: 3,4-dihydroxy-2-butanone 4-phosphate synthase (EC 4.1.99.12)
3 H2O + GTP => 2 Phosphate + 2 H+ + 2-Amino-5-formylamino-6-(5-phosphoribosylamino)pyrimidin-4(3H)-one (rxn05058; conditional)
  requires: GTP cyclohydrolase III (EC 3.5.4.29)
H2O + 2-Amino-5-formylamino-6-(5-phosphoribosylamino)pyrimidin-4(3H)-one <=> Formate + 2 H+ + 2,5-Diamino-6-(5'-phosphoribosylamino)-4-pyrimidineone (rxn16215; conditional)
  requires: 2-amino-5-formylamino-6-ribosylaminopyrimidin-4(3H)-one 5'-monophosphate deformylase (EC 3.5.1.102)
NADH + H+ + 2,5-Diamino-6-(5'-phosphoribosylamino)-4-pyrimidineone <=> NAD + 2,5-diamino-6-ribitylamino-4(3H)-pyrimidinone 5'-phosphate (rxn10504; conditional)
  requires: 2,5-diamino-6-ribosylamino-pyrimidinone 5-phosphate reductase (EC 1.1.1.302) homolog OR 2,5-diamino-6-ribosylamino-pyrimidinone 5-phosphate reductase, fungal/archaeal (EC 1.1.1.302) / 2,5-diamino-6-ribitylamino-pyrimidinone 5-phosphate deaminase, fungal (EC 3.5.4.-) OR 2,5-diamino-6-ribosylamino-pyrimidinone 5-phosphate reductase, fungal/archaeal (EC 1.1.1.302)
H2O + H+ + 2,5-diamino-6-ribitylamino-4(3H)-pyrimidinone 5'-phosphate => NH3 + 5-Amino-6--5-phosphoribitylaminouracil (rxn10506; conditional)
  requires: Diaminohydroxyphosphoribosylaminopyrimidine deaminase (EC 3.5.4.26)
NADPH + FAD + 2 H+ <=> NADP + FADH2 (rxn08459; conditional)

The pathway above is Riboflavin metabolism.